2-(glutathion-S-yl)-2-methylbut-3-en-1-ol (cpd31701) in ModelSEED biochemistry

formula C15H24N3O7S, charge -1, mass 390.43; SMILES C=CC(C)(CO)SC[C@H](NC(=O)CC[C@H]([NH3+])C(=O)[O-])C(=O)NCC(=O)[O-]; InChIKey LOAQFXHGDMJPJC-WUAMPTBBSA-M

Synonyms: (2S)-2-azaniumyl-5-({(2R)-1-[(carboxylatomethyl)amino]-3-[(1-hydroxy-2-methylbut-3-en-2-yl)sulfanyl]-1-oxopropan-2-yl}amino)-5-oxopentanoate; 2-glutathionyl-2-methylbut-3-en-1-ol; 4-hydroxy-3-glutathionyl-3-methylbut-1-ene(1-)

MetaCyc CPD-19029; ChEBI 131718

Consumed in:
- H2O + 2 NAD + 2-(glutathion-S-yl)-2-methylbut-3-en-1-ol <=> 2 NADH + 3 H+ + 2-(glutathion-S-yl)-2-methylbut-3-enoate (rxn42328, EC 1.1.1.398)
- 2-(glutathion-S-yl)-2-methylbut-3-en-1-ol <=> GSH + (3R)-3,4-epoxy-3-methylbut-1-ene (rxn45891, EC 4.4.1.34)
- NAD + 2-(glutathion-S-yl)-2-methylbut-3-en-1-ol <=> NADH + H+ + 2-(glutathion-S-yl)-2-methylbut-3-enal (rxn47653)